MNXR163179: Mannosyl transferase min

Reaction: Undecaprenyl diphosphate galactose-rhamnose-mannose min + GDP = GDP-alpha-D-mannose + Undecaprenyl diphosphate galactose-rhamnose
Not balanced or not checked.

The same reaction in each source database:
- BiGG UDCPMTmin (Mannosyl transferase min): GDP C10H12N5O11P2 + H+ + Undecaprenyl diphosphate galactose-rhamnose-mannose min = GDP-D-mannose + Undecaprenyl diphosphate galactose-rhamnose
